Ortholog: Poxviridae DNA-directed RNA polymerase 19 kDa subunit
KEGG ortholog K25279
Symbol: RPO19
EC: 2.7.7.6

Pathways
  RNA polymerase (map03020)
  Viral replication (map03240)
  Virion - Orthopoxvirus (map03268)

Functional classification
  KEGG Orthology (KO) > Brite Hierarchies > Viral protein families > Viral proteins
  Enzymes > 2. Transferases > 2.7  Transferring phosphorus-containing groups > 2.7.7  Nucleotidyltransferases > 2.7.7.6  DNA-directed RNA polymerase
  Viral proteins > dsDNA viruses > Poxviridae
  RNA polymerases [br01611.html] > RNA polymerases in prokaryotes and eukaryotes

Cross-references
  GO: 0003899

References
  Hillen HS et al. Structural Basis of Poxvirus Transcription: Transcribing and Capping Vaccinia Complexes. Cell 179:1525-1536.e12 (2019) PMID:31835031
